SMN complex
Homo sapiens, CORUM

Survival of motor neurons (SMN) protein import depends on the presence of Sm snRNPs. Conversely, import of labeled U1 snRNPs was SMN complex dependent. Thus, import of SMN and U snRNPs are coupled in spinal muscular atrophy (SMA).

Functions: RNA binding; nucleus; cytoplasm; monoatomic ion transport; RNA splicing; RNA biosynthetic process; RNA transport; RNA transmembrane transporter activity; nuclear transport; protein-containing complex assembly
Disease: Spinal muscular atrophy (SMA)
Cell line: HeLa cells
Purification: affinity chromatography technology
Reference: PMID 15494309

Subunits (10):
- GEMIN5 (gem nuclear organelle associated protein 5): Gem-associated protein 5
- GEMIN2 (gem nuclear organelle associated protein 2): Gem-associated protein 2
- GEMIN4 (gem nuclear organelle associated protein 4): Gem-associated protein 4
- DDX20 (DEAD-box helicase 20): Probable ATP-dependent RNA helicase DDX20
- GEMIN6 (gem nuclear organelle associated protein 6): Gem-associated protein 6
- SMN1 (survival of motor neuron 1, telomeric): Survival motor neuron protein
- SNRPA (small nuclear ribonucleoprotein polypeptide A): U1 small nuclear ribonucleoprotein A
- GEMIN7 (gem nuclear organelle associated protein 7): Gem-associated protein 7
- SNRPB (small nuclear ribonucleoprotein polypeptides B and B1): Small nuclear ribonucleoprotein-associated proteins B and B'
- STRAP (serine/threonine kinase receptor associated protein): Serine-threonine kinase receptor-associated protein
